Organism: Homo sapiens

Regulation collected from pathway and interaction resources:
- FOXP3 (Forkhead box protein P3) regulates transcription of [this gene product] [HTRIdb; PMID 20554955]
- hsa-miR-122a;hsa-miR-122 targets the mRNA of [this gene product] [miRTarBase; PMID 19296470]
- Binding partners, no direction known: BANP [HuRI, IntAct; PMID 31515488, 32296183]; DYNLL1 [HINT, HuRI, IntAct; PMID 26496610, 33961781, 35271311, 32296183]; DYNLL2 [HINT, HuRI, IntAct; PMID 33961781, 35271311, 32296183]; KEAP1 [HINT, HuRI, IntAct; PMID 36719368, 25416956, 32296183]

Intercellular roles and location: intracellular

Target: FAM117B
Identifier: Q6P1L5
Protein name: Protein FAM117B